Evodenoson (USAN/INN)
KEGG drug D10362

## Properties
- Formula: C23H29N7O6
- Exact mass: 499.2179
- Mol weight: 499.52

## Efficacy
- Antiglaucoma, Adenosine A2a receptor agonist

## Targets
- ADORA2A

## Classification
- Target-based classification of drugs > G Protein-coupled receptors > Rhodopsin family > Adenosine > ADORA2A

## Comment
- Adenosine derivative
- Treatment of glaucoma

## Cross-references
- CAS: 844873-47-8
- PubChem: 172232455
